Predicted human protein complexes, hu.MAP 2.0, confidence level 3 of 5 (1 is the highest)

Complex 06803: CDK14, YES1, FGR
Complex 06819: ENTREP3, HECW1
Complex 06826: SNRNP200, SNRNP40, RANGAP1, CD2BP2, RANBP2, PRPF31, EFTUD2, HNRNPC, SART1, DDX23, PRPF6, PRPF8, RALY, TPR
Complex 06830: PSMC3IP, MND1
Complex 06849: HOXD4, HOXB4
Complex 06865: IER3IP1, WASHC3, MGAT4A, HSBP1, WASH3P
Complex 06871: CCDC97, TTC33
Complex 06876: EIF4B, MAP4
Complex 06883: MIER2, CDYL2
Complex 06891: MAPK8IP1, HOXC8
Complex 06899: LMNB2, LMNA
Complex 06907: SHMT1, SHMT2, PRCP, OAT
Complex 06912: ACAA2, TARS1, EZR, RDX
Complex 06918: TAF4B, TAF8, TAF9
Complex 06923: EYA4, SIX1
Complex 06942: EPN2, EPN3, EPN1
Complex 06957: NHERF1, UBQLN1, NUTF2
Complex 06962: GMPR2, PDXK, RPE
Complex 06964: NLGN4X, NLGN4Y, NLGN3, NLGN2, NLGN1
Complex 06967: GRAMD1A, GRAMD1C, GRAMD2B, EFCAB14, GRAMD1B
Complex 06971: SERBP1, SFPQ, SF1
Complex 06985: KLHL28, IPP
Complex 06993: NELL2, MATN2
Complex 06998: LACTB2, NIT2
Complex 07013: TCP10L, FERRY3, TBCK